Delta-1-pyrroline-5-carboxylate dehydrogenase, mitochondrial (gene ALDH4A1, UniProt A7YWE4, BMDBP00860)

Organism: Bos taurus
Type: enzyme
EC: 1.2.1.88
General function: Energy production and conversion
Specific function: Irreversible conversion of delta-1-pyrroline-5-carboxylate (P5C), derived either from proline or ornithine, to glutamate. This is a necessary step in the pathway interconnecting the urea and tricarboxylic acid cycles. The preferred substrate is glutamic gamma-semialdehyde, other substrates include succinic, glutaric and adipic semialdehydes (By similarity).

Reactions
1-Pyrroline-5-carboxylic acid + NAD + 2 Water <=> L-Glutamic acid + NADH

Associated metabolites
L-Glutamic acid; NAD; 1-Pyrroline-5-carboxylic acid

Pathways
Amino-acid degradation; Arginine and Proline Metabolism (SMP0087178); Glutamate Metabolism (SMP0087169); L-glutamate from L-proline: step 2/2; L-proline degradation into L-glutamate